FDC1 (SGD:S000002947)
GO-CAM causal activity model. Organism: Saccharomyces cerevisiae S288C.

Annotated activities:
- FDC1 has carboxy-lyase activity; input trans-ferulic acid [direct assay: PMID 25647642]
- FDC1 has carboxy-lyase activity; input coumaric acid [direct assay: PMID 25647642]
- FDC1 has carboxy-lyase activity; input 4-coumaric acid; input trans-ferulic acid [direct assay, mutant phenotype: PMID 25862228]
- FDC1 has carboxy-lyase activity; input ferulic acid; part of ferulate catabolic process [direct assay: PMID 42572234]
- FDC1 has carboxy-lyase activity; input cinnamic acid [direct assay: PMID 25647642]
- FDC1 acts in ferulate metabolic process [direct assay, mutant phenotype: PMID 25862228]
- FDC1 acts in cinnamic acid catabolic process [mutant phenotype: PMID 20471595]
Other statements:
- FDC1 (located in cytoplasm) [high throughput direct assay: PMID 14562095]